# Cytochrome P450, family 2, subfamily c (gene LOC511498, UniProt Q0IIG1, BMDBP01561)

Organism: Bos taurus
Type: enzyme
General function: Secondary metabolites biosynthesis, transport and catabolism

## Associated metabolites
Iron; Heme